Possible Homo sapiens genes, matched automatically to the figure's text: LBP, TLR4, MYD88, IRAK4, IRAK2, TRAF6, TRAF3, IRF3, TIRAP
Possible Mus musculus genes, matched automatically to the figure's text: Lbp, Tlr4, Myd88, Irak4, Irak2, Traf6, Traf3, Apk, Irf3, Tirap

Caption: TLR4 Signaling pathway. The LPS Binding Protein (LBP) binds to LPS and transfers it to CD14 or MD-2, which are the accessory proteins involved in the ligand recognition, dimerization, and endocytosis of TLR4. TLR4, upon dimerization, can signal via two separate pathways, the MyD88-dependent and the MyD88-independent pathway. The MyD88-dependent pathway involves the activation of IRAKs and TRAF6, which results in the phosphorylation of transcription factors, such as NF-κB and AP-1. These transcription factors upon phosphorylation translocate to the nucleus and are involved in triggering the transcription of pro-inflammatory cytokine genes. The MyD88-independent pathway, or the TRIF-dependent pathway, however, involves TRAF3 for the activation of transcription factor IRF-3, which favors the production of Type I interferons, such as IFN α, β.
Paper: Insight Into TLR4-Mediated Immunomodulation in Normal Pregnancy and Related Disorders. Priyanka Firmal, et al. Front Immunol. 2020;11:807. PMC7248557, F1
Pathway figure: TLR4 Signaling pathway
